H2AC25 (histone cluster 3, H2a)
Signalling relations curated in SPIKE. Organism: Homo sapiens.

Interacts with: TCL1A (IP) [PMID 16189514]